Tuduranine
KEGG compound C17077

Properties:
Formula: C18H19NO3
Exact mass: 297.1365
Mol weight: 297.3484

Cross-references:
PubChem: 96023555
ChEBI: 80910
KNApSAcK: C00025257
NIKKAJI: J6.580C
